ZK 216348
Mus musculus, Comparative Toxicogenomics Database, MeSH C481822

ZK 216348 affects the secretion of protein:
- Cxcl15, Tnf (PMID 14694204)
